ADP-L-glycero-beta-D-manno-heptose biosynthesis in Pseudomonas entomophila (strain DSM 28517 / CCUG 61470 / CECT 7985 / L48)

Class: Nucleotide-sugar biosynthesis

Sub-pathway: ADP-L-glycero-beta-D-manno-heptose from D-glycero-beta-D-manno-heptose 7-phosphate
Step 1 of 4: Bifunctional protein HldE, gene hldE (PSEEN4986), UniProt Q1I411, EC 2.7.1.167, 2.7.7.70
  D-glycero-beta-D-manno-heptose 7-phosphate + ATP = D-glycero-beta-D-manno-heptose 1,7-bisphosphate + ADP + H(+) [RHEA:27473]
  D-glycero-beta-D-manno-heptose 1-phosphate + ATP + H(+) = ADP-D-glycero-beta-D-manno-heptose + diphosphate [RHEA:27465]
  Function: Catalyzes the phosphorylation of D-glycero-D-manno-heptose 7-phosphate at the C-1 position to selectively form D-glycero-beta-D-manno-heptose-1,7-bisphosphate.
  Function: Catalyzes the ADP transfer from ATP to D-glycero-beta-D-manno-heptose 1-phosphate, yielding ADP-D-glycero-beta-D-manno-heptose.
  Evidence for the pathway: by sequence model
Step 3 of 4: Bifunctional protein HldE, gene hldE (PSEEN4986), UniProt Q1I411, EC 2.7.1.167, 2.7.7.70
  D-glycero-beta-D-manno-heptose 7-phosphate + ATP = D-glycero-beta-D-manno-heptose 1,7-bisphosphate + ADP + H(+) [RHEA:27473]
  D-glycero-beta-D-manno-heptose 1-phosphate + ATP + H(+) = ADP-D-glycero-beta-D-manno-heptose + diphosphate [RHEA:27465]
  Evidence for the pathway: by sequence model
